Ankrah2021 - Genome scale metabolic model of Drosophila gut microbe Lactobacillus plantarum (BioModels MODEL2002040006): Asparagine biosynthesis
Organism: Lactiplantibacillus plantarum
2 reactions and 3 genes.

1. Asparagine synthase (glutamine-hydrolysing), EC 6.3.5.4
   L-Aspartate + ATP + L-Glutamine + H2O -> AMP + L-Asparagine + L-Glutamate + H+ + Diphosphate  (cytoplasm)
   Genes: LpDm1_1538 or LpDm1_2581

2. Asparagine synthetase, EC 6.3.1.1
   L-Aspartate + ATP + Ammonium -> AMP + L-Asparagine + H+ + Diphosphate  (cytoplasm)
   Genes: LpDm1_1557